MNXR166931: reaction in the MetaNetX namespace

Reaction: GDP (MNXM1103285) + mannosyl-alpha-1->6-inositol phospho-N-tetracosanoylsphinganine (MNXM1128771) + H(+) (MNXM1) = GDP-alpha-D-mannose (MNXM1104188) + N-tetracosanoylsphinganine-(1D-myo-inositol) (MNXM57476)
Mass and charge balanced.
Compounds:
- GDP (MNXM1103285; chebi:58189), C10H12N5O11P2, charge -3, SMILES NC1=NC2=C(N=CN2[C@@H]2O[C@H](COP(=O)([O-])OP(=O)([O-])[O-])[C@@H](O)[C@H]2O)C(=O)N1
- mannosyl-alpha-1->6-inositol phospho-N-tetracosanoylsphinganine (MNXM1128771; chebi:167525), C54H105NO16P, charge -1, SMILES CCCCCCCCCCCCCCCCCCCCCCCC(=O)N[C@@H](COP(=O)([O-])O[C@@H]1[C@H](O)[C@H](O)[C@@H](O)[C@H](O)[C@H]1O[C@H]1O[C@H](CO)[C@@H](O)[C@H](O)[C@@H]1O)[C@H](O)CCCCCCCCCCCCCCC
- H(+) (MNXM1; mnx:PROTON), H, charge 1, SMILES [H+]
- GDP-alpha-D-mannose (MNXM1104188; chebi:57527), C16H23N5O16P2, charge -2, SMILES NC1=NC2=C(N=CN2[C@@H]2O[C@H](COP(=O)([O-])OP(=O)([O-])O[C@H]3O[C@H](CO)[C@@H](O)[C@H](O)[C@@H]3O)[C@@H](O)[C@H]2O)C(=O)N1
- N-tetracosanoylsphinganine-(1D-myo-inositol) (MNXM57476; chebi:65091), C48H95NO11P, charge -1, SMILES CCCCCCCCCCCCCCCCCCCCCCCC(=O)N[C@@H](COP(=O)([O-])O[C@@H]1[C@H](O)[C@H](O)[C@@H](O)[C@H](O)[C@H]1O)[C@H](O)CCCCCCCCCCCCCCC

The same reaction in each source database:
- Rhea 33851: N-tetracosanoylsphinganine-(1D-myo-inositol) + GDP-alpha-D-mannose = mannosyl-alpha-1->6-inositol phospho-N-tetracosanoylsphinganine + GDP + H(+)
